CYTOCHROME_P450_CYP96A
Arabidopsis thaliana, PlantGSEA

Cytochrome P450 ,CYP96A

Collection: other

Genes (11):
CYP96A1, CYP96A10, CYP96A11, CYP96A12, CYP96A13, CYP96A2, CYP96A3, CYP96A4, CYP96A5, CYP96A8, CYP96A9
